MNXR96513: reaction in the MetaNetX namespace

Reaction: CMP + 2-O-(3'-hydroxy)geranyl-3-O-geranyl-sn-glycerol-1-phospho-3'-sn-glycerol phosphate = sn-glycerol 1-phosphate + CDP-2-O-(3'-hydroxy)geranyl-3-O-geranyl-sn-glycerol
Not balanced or not checked.
Compounds:
- CMP (MNXM1103302; chebi:60377), C9H12N3O8P, charge -2, SMILES NC1=NC(=O)N([C@@H]2O[C@H](COP(=O)([O-])[O-])[C@@H](O)[C@H]2O)C=C1
- 2-O-(3'-hydroxy)geranyl-3-O-geranyl-sn-glycerol-1-phospho-3'-sn-glycerol phosphate (MNXM91918; biggM:3hdggpgp)
- sn-glycerol 1-phosphate (MNXM727062; chebi:57685), C3H7O6P, charge -2, SMILES O=P([O-])([O-])OC[C@@H](O)CO
- CDP-2-O-(3'-hydroxy)geranyl-3-O-geranyl-sn-glycerol (MNXM91139; biggM:3hcdgggp)

The same reaction in each source database:
- BiGG CDGGGPP4: CMP C9H12N3O8P + H+ + 2-O-(3'-hydroxy)geranyl-3-O-geranyl-sn-glycerol-1-phospho-3'-sn-glycerol phosphate = Glycerol 1-phosphate + CDP-2-O-(3'-hydroxy)geranyl-3-O-geranyl-sn-glycerol
